EPHA forward signaling
Source: NCI Pathway Interaction Database, through Pathway Commons. Organism: Homo sapiens.
The pairs below are inferred automatically from reactions and complexes. Any citations are for those, not for the pair itself.

Relations between its molecules:
- GTP affects ROCK1 [PMID 8641286, 9482732, 10364236, 10769020, 11336673, 11779461 and 14 more].
- Each of ARHGEF15, NGEF changes the state of RHOA [PMID 1907371, 7479768, 7721814, 7753201, 8276860, 8297393 and 114 more].
- Each of BLK, FGR, LCK changes the state of EFNA1, EPHA1, EPHA2, EPHA3, EPHA4 [PMID 11336673, 15848799].
- Each of CRK, EFNA1, EFNA2, EPHA1, EPHA2, EPHA3, EPHA4, EPHA5, EPHA6, EPHA7 changes the state of RHOA [PMID 10769020, 11336673, 11870224, 12356866, 12775584, 14528298 and 3 more].
- EFNA5 changes the state of PIK3CG, PIK3R6 [PMID 11416136, 12681484]; RHOA [PMID 10769020, 11336673, 11870224, 12356866, 12775584, 14528298 and 3 more].
- EPHA8 changes the state of PIK3CG, PIK3R6 [PMID 11416136, 12681484].
- FYN changes the state of CBL [PMID 7537740, 8649859, 8995358, 9200440, 9525940, 9590251 and 38 more]; EFNA1, EPHA1, EPHA2, EPHA3, EPHA4 [PMID 11336673, 15848799]; NGEF [PMID 11336673, 15254079, 15848799].
- HCK changes the state of CBL [PMID 7537740, 8649859, 8995358, 9200440, 9525940, 9590251 and 5 more]; EFNA1, EPHA1, EPHA2, EPHA3, EPHA4 [PMID 11336673, 15848799].
- LYN changes the state of CBL [PMID 7537740, 8649859, 8995358, 9200440, 9525940, 9550384 and 21 more]; EFNA1, EPHA1, EPHA2, EPHA3, EPHA4 [PMID 11336673, 15848799]; NGEF [PMID 11336673, 15254079, 15848799].
- RHOA changes the state of ROCK1 [PMID 8641286, 9482732, 10364236, 10769020, 11336673, 11779461 and 14 more].
- SRC changes the state of CBL [PMID 9525940, 9890970, 9988765, 10829062, 11804588, 11994282 and 18 more]; EFNA1, EPHA1, EPHA2, EPHA3, EPHA4 [PMID 11336673, 15848799]; NGEF [PMID 11336673, 15254079, 15848799].
- YES1 changes the state of CBL [PMID 7537740, 8649859, 8995358, 9200440, 9525940, 9590251 and 5 more]; EFNA1, EPHA1, EPHA2, EPHA3, EPHA4 [PMID 11336673, 15848799]; NGEF [PMID 11336673, 15254079, 15848799].
- Each of BLK, FGR, HCK, YES1 controls phosphorylation of CBL [PMID 12496371, 12794130]; NGEF [PMID 11336673, 15848799].
- Each of EFNA1, EPHA1, EPHA2 controls phosphorylation of CBL [PMID 12496371, 12794130].
- EFNA3 controls phosphorylation of PLCG1 [PMID 17494698].
- EFNA5 controls phosphorylation of CDK5 [PMID 14664814]; PLCG1 [PMID 17494698].
- EPHA3 controls phosphorylation of CBL [PMID 12496371, 12794130]; CDK5 [PMID 14664814].
- EPHA4 controls phosphorylation of CBL [PMID 12496371, 12794130]; CDK5 [PMID 14664814]; PLCG1 [PMID 17494698].
- Each of EPHA5, EPHA6, EPHA7 controls phosphorylation of CDK5 [PMID 14664814].
- FYN controls phosphorylation of CBL [PMID 9525940, 9890970, 9988765, 10829062, 11994282, 11997497 and 31 more]; NGEF [PMID 11336673, 15848799].
- LCK controls phosphorylation of CBL [PMID 8083187, 9525940, 9890970, 9988765, 10829062, 11994282 and 32 more]; NGEF [PMID 11336673, 15848799].
- LYN controls phosphorylation of CBL [PMID 9550384, 10635327, 11448952, 11997497, 12496371, 12794130 and 12 more]; NGEF [PMID 11336673, 15848799].
- SRC controls phosphorylation of CBL [PMID 9525940, 9890970, 9988765, 10829062, 11804588, 11994282 and 18 more]; NGEF [PMID 11336673, 15848799].
- Found in complexes with one another: BLK, EFNA5, EPHA4.
- Found in complexes with one another: ARHGEF15, EFNA1, EPHA4.
- Found in complexes with one another: EFNA5, EPHA4, FGR.
- Found in complexes with one another: EFNA5, EPHA4, FYN.
- Found in complexes with one another: EFNA5, EPHA4, HCK.
- Found in complexes with one another: EFNA5, EPHA4, LCK.
- Found in complexes with one another: EFNA5, EPHA4, LYN.
- Found in complexes with one another: EFNA1, EPHA4, NGEF.
- Found in complexes with one another: EFNA5, EPHA4, SRC.
- Found in complexes with one another: EFNA1, EPHA4, VAV2.
- Found in complexes with one another: EFNA1, EPHA4, VAV3.
- Found in complexes with one another: EFNA5, EPHA4, YES1.
- Found in complexes with one another: EFNA2, EPHA4.
- Found in complexes with one another: EFNA3, EPHA4.
- Found in complexes with one another: CRK, EFNA5, EPHA3.
- Found in complexes with one another: BLK, EFNA5, EPHA5.
- Found in complexes with one another: BLK, EFNA5, EPHA6.
- Found in complexes with one another: BLK, EFNA5, EPHA7.
- Found in complexes with one another: EFNA5, EPHA8.
- Found in complexes with one another: BLK, EPHA3.
- Found in complexes with one another: EFNA1, EPHA3, NGEF.
- Found in complexes with one another: EPHA3, FGR.
- Found in complexes with one another: EPHA3, FYN.
- Found in complexes with one another: EPHA3, HCK.
- Found in complexes with one another: EPHA3, LCK.
- Found in complexes with one another: EPHA3, LYN.
- Found in complexes with one another: EPHA3, SRC.
- Found in complexes with one another: EPHA3, YES1.
- Found in complexes with one another: EFNA2, EPHA3.
- Found in complexes with one another: EPHA5, FGR.
- Found in complexes with one another: EPHA5, FYN.
- Found in complexes with one another: EPHA5, HCK.
- Found in complexes with one another: EPHA5, LCK.
- Found in complexes with one another: EPHA5, LYN.
- Found in complexes with one another: EPHA5, SRC.
- Found in complexes with one another: EPHA5, YES1.
- Found in complexes with one another: EFNA2, EPHA5.
- Found in complexes with one another: EPHA6, FGR.
- Found in complexes with one another: EPHA6, FYN.
- Found in complexes with one another: EPHA6, HCK.
- Found in complexes with one another: EPHA6, LCK.
- Found in complexes with one another: EPHA6, LYN.
- Found in complexes with one another: EPHA6, SRC.
- Found in complexes with one another: EPHA6, YES1.
- Found in complexes with one another: EFNA2, EPHA6.
- Found in complexes with one another: EPHA7, FGR.
- Found in complexes with one another: EPHA7, FYN.
- Found in complexes with one another: EPHA7, HCK.
- Found in complexes with one another: EPHA7, LCK.
- Found in complexes with one another: EPHA7, LYN.
- Found in complexes with one another: EPHA7, SRC.
- Found in complexes with one another: EPHA7, YES1.
- Found in complexes with one another: EFNA2, EPHA7.
- Found in complexes with one another: EFNA1, EPHA1, NGEF.
- Found in complexes with one another: EFNA1, EPHA2, NGEF.
- Found in complexes with one another: CBL, CRK [PMID 11071869].
- Found in complexes with one another: CBL, CRKL [PMID 11804588].
- Found in complexes with one another: PIK3CG, PIK3R6 [PMID 10358071, 14681455, 20379207, 24587488].

Genes (33): ARHGEF15, BLK, CBL, CDK5, CRK, CRKL, EFNA1, EFNA2, EFNA3, EFNA5, EPHA1, EPHA2, EPHA3, EPHA4, EPHA5, EPHA6, EPHA7, EPHA8, FGR, FYN, HCK, LCK, LYN, NGEF, PIK3CG, PIK3R6, PLCG1, RHOA, ROCK1, SRC, VAV2, VAV3, YES1
Small molecules (1): GTP